Ortholog: E3 ubiquitin-protein ligase MARCH10
KEGG ortholog K10665
Symbol: MARCH10
EC: 2.3.2.27

Functional classification:
  KEGG Orthology (KO) > Brite Hierarchies > Protein families: genetic information processing > Ubiquitin system
  Enzymes > 2. Transferases > 2.3  Acyltransferases > 2.3.2  Aminoacyltransferases > 2.3.2.27  RING-type E3 ubiquitin transferase
  Ubiquitin system > Ubiquitin ligases (E3) > Single Ring-finger type E3 > March proteins

Genes in model organisms:
  Homo sapiens (human): MARCHF10
  Mus musculus (house mouse): Marchf10
  Rattus norvegicus (rat): Marchf10

References:
  Morokuma Y et al. MARCH-XI, a novel transmembrane ubiquitin ligase implicated in ubiquitin-dependent protein sorting in developing spermatids. J Biol Chem 282:24806-15 (2007) PMID:17604280
